Isoprenoids metabolism

Organism: Theileria annulata Ankara
Source: Library of Apicomplexan Metabolic Pathways (LAMP)

Enzymes:
- 1-deoxy-D-xylulose-5-phosphate reductoisomerase; EC Number: 1.1.1.267; Gene id: TA14290
- 4-hydroxy-3-methylbut-2-enyl diphosphate reductase; EC Number: 1.17.1.2; Gene id: TA17670
- 4-hydroxy-3-methylbut-2-en-1-yl diphosphate synthase; EC Number: 1.17.7.1; Gene id: TA14455
- Ferredoxin reductase; EC Number: 1.18.1.2; Gene id: TA09580
- 1-deoxy-D-xylulose 5-phosphate synthase; EC Number: 2.2.1.7; Gene id: TA20470
- 4-(cytidine 5'-diphospho)-2-C-methyl-D-erythritol kinase; EC Number: 2.7.1.148; Gene id: TA14545
- Pyruvate kinase; EC Number: 2.7.1.40; Gene id: TA11540
- 2-C-methyl-D-erythritol 4-phosphate cytidylyltransferase; EC Number: 2.7.7.60; Gene id: TA02505
- 2-C-methyl-D-erythritol 2,4-cyclodiphosphate synthase; EC Number: 4.6.1.12; Gene id: TA04155
- Triose phosphate isomerase; EC Number: 5.3.1.1; Gene id: TA08590
- Triose phosphate transporter; EC Number: none; Gene id: TA05100
- PEP/Pi translocator; EC Number: none; Gene id: TA06475
- Ferredoxin; EC Number: none; Gene id: TA17305

Isoprenes are the 5-C functional units (monomer) of a variety of naturally occurring compounds termed as terpenoids or isoprenoids. Terpenoids are used as precursors for production of sterols and steroids in animals. Some proteins have terpenoid moieties attached to them in order to boost their attachment to membranes. There are two different metabolic pathways exist in various organisms for the synthesis of isoprene units isopentenyl diphosphate and its isomer dimethylallyl diphosphate. They are mevalonate pathway and non-mevalonate (DOXP/MEP) pathway. The mevalonate pathway utilises acetyl-CoA as substrate and produces HMG-CoA and mevalonate as intermediates in the pathway. This pathway takes place in animals, plants and yeast. The non-mevalonate pathway utilises glyceraldehydes-3-phosphate and pyruvate as substrates. In addition to possessing mevalonate pathway, plants also possess chloroplast based non-mevalonate pathway.
The mevalonate pathway is experimentally proven to be absent in Plasmodium falciparum. In addition, the experiments with DOXP-dependent non-mevalonate pathway inhibitors such as fosmidomycin demonstrated the presence of this non-mevalonate pathway. This pathway has also been validated as an effective drug target. As in plants, this pathway also localises to the plastid, apicoplast [1]. The genes for the enzymes of mevalonate pathway are also absent in the genome, whereas the enzymes of non-mevalonate pathway are present and metabolic pathway was reconstructed in MPMP. The non-mevolate pathway of isoprenoid biosynthesis is also present in Toxoplasma gondii and Neospora caninum. The genes for all the enzymes of the non-mevalonate pathway are present in the genomes of Piroplasma species suggesting the presence of this apicoplast-based pathway. The enzymes for the mevalonate pathway are absent in these genomes.

Sources and fates of metabolites:
- substrate Phosphoenolpyruvate, from Glycolysis
- product Isopentenyl-PP, used in Terpenoid metabolism
- substrate Glycerone-P, from Glycolysis
- product Dimethylallyl-PP, used in Terpenoid metabolism
